dkk3a (ZFIN:ZDB-GENE-110519-1)
Organism: Danio rerio
Type: Gene Ontology causal activity model

Annotated activities:
- dkk3a acts causally upstream of or within regulation of protein stability [PMID 21159776]